MIBiG BGC0001009: melithiazol A

Organism: Melittangium lichenicola (NCBI taxon 45)
Biosynthetic class: NRPS, Type I; PKS
Locus: AJ557546.1
Annotation: completeness unknown, quality questionable, entry retired (Duplicate of BGC0001010).

Compounds
- melithiazol A: C20H26N2O4S2, 422.1334 Da; SMILES COC(\C=C\C1=CSC(=N1)C1CSC(=N1)C(C)=C)C(C)C(\OC)=C/C(=O)OC; bioactivity: antifungal, cytotoxic; database ids npatlas:NPA08025

Assembly line
Modules named Unk have no recorded position, so they may be out of order or listed twice.
Module Unk01 on melC (NRPS type1): adenylation selecting cysteine
Module Unk02 on melD (NRPS type1): adenylation selecting cysteine

Genes, in cluster order
- CAD89764.1: hypothetical protein
- CAD89765.1: hypothetical protein
- CAD89766.1: hypothetical protein
- CAD89767.1: hypothetical protein
- CAD89768.1: hypothetical protein
- CAD89769.1: hypothetical protein. predicted role: biosynthetic, additional; domains Glycos_transf_2
- CAD89770.1: hypothetical protein. predicted role: biosynthetic, additional
- CAD89771.1: hypothetical protein. predicted role: biosynthetic, additional; domain order NAD_binding_4
- CAD89772.1: hypothetical protein
- melB (CAD89773.1): MelB protein. predicted role: biosynthetic; domain order PKS_KS(Hybrid-KS) - PKS_AT - PP-binding
- melC (CAD89774.1): MelC protein. predicted role: biosynthetic; domain order Heterocyclization - AMP-binding - PP-binding
- melD (CAD89775.1): MelD protein. predicted role: biosynthetic; domain order Heterocyclization - AMP-binding - PCP - PKS_KS(Hybrid-KS) - PKS_AT - PKS_DH2 - PKS_KR - ACP
- melE (CAD89776.1): MelE protein. predicted role: biosynthetic; domain order PKS_KS(Hybrid-KS) - PKS_AT - oMT - PKS_KR - ACP
- melF (CAD89777.1): MelF protein. predicted role: biosynthetic; domain order PKS_KS(Hybrid-KS) - PKS_AT - oMT - PP-binding
- melG (CAD89778.1): MelG protein. predicted role: biosynthetic; domain order Condensation_LCL - A-OX - PCP - Thioesterase
- melH (CAD89779.1): MelH protein
- melJ (CAD89780.1): MelJ protein. predicted role: biosynthetic, additional
- melK (CAD89781.1): MelK protein
- CAD89782.1: hypothetical protein. predicted role: transport

References: PMID 14583260

See also: BGC0001010